Organism: Drosophila melanogaster

Ligands in cell-cell communication lists:
1. [this receptor]: listed by FlyPhoneDB2; other; high rank; annotation
2. sli (Protein slit): listed by FlyPhoneDB2; other; moderate rank; prediction

Receptor: caps